MNXR99729: Galactoside 2-alpha-L-fucosyltransferase 1

Reaction: GDP + (Gal)4 (GalNAc)1 (Glc)1 (GlcNAc)2 (LFuc)2 (Cer)1 = GDP-L-fucose + (Gal)4 (GalNAc)1 (Glc)1 (GlcNAc)2 (LFuc)1 (Cer)1
Not balanced or not checked.
Compounds:
- GDP (MNXM1103285; chebi:58189), C10H12N5O11P2, charge -3, SMILES NC1=NC2=C(N=CN2[C@@H]2O[C@H](COP(=O)([O-])OP(=O)([O-])[O-])[C@@H](O)[C@H]2O)C(=O)N1
- (Gal)4 (GalNAc)1 (Glc)1 (GlcNAc)2 (LFuc)2 (Cer)1 (MNXM9477; biggM:fucgalacgalfucgalacglcgal14acglcgalgluside_hs)
- GDP-L-fucose (MNXM1364175; chebi:17009), C16H25N5O15P2, charge 0, SMILES C[C@@H]1OC(OP(=O)(O)OP(=O)(O)OC[C@H]2O[C@@H](N3C=NC4=C3N=C(N)NC4=O)[C@H](O)[C@@H]2O)[C@@H](O)[C@H](O)[C@@H]1O
- (Gal)4 (GalNAc)1 (Glc)1 (GlcNAc)2 (LFuc)1 (Cer)1 (MNXM9476; biggM:galacgalfucgalacglcgal14acglcgalgluside_hs)

The same reaction in each source database:
- BiGG FUT17g (Galactoside 2-alpha-L-fucosyltransferase 1): GDP C10H12N5O11P2 + H+ + (Gal)4 (GalNAc)1 (Glc)1 (GlcNAc)2 (LFuc)2 (Cer)1 = (Gal)4 (GalNAc)1 (Glc)1 (GlcNAc)2 (LFuc)1 (Cer)1 + GDP-L-fucose
